# Albonoursin
KEGG compound C20520
Also called: (3Z,6Z)-3-Benzylidene-6-(2-methylpropylidene)piperazine-2,5-dione

Properties
Formula: C15H16N2O2
Exact mass: 256.1212
Mol weight: 256.2997

Reactions
Cyclo[(Z)-alpha,beta-didehydrophenylalanyl-L-leucyl] + Oxygen <=> Albonoursin + Hydrogen peroxide (R10328, EC 1.3.3.13)
Cyclo(L-leucyl-L-phenylalanyl) + 2 Oxygen <=> Albonoursin + 2 Hydrogen peroxide (R10329, EC 1.3.3.13)

Cross-references
CAS: 1222-90-8
PubChem: 172232269
